# PLC-gamma-2-Lab-Blnk complex, BCR stimulated

Organism: Mus musculus
Source: CORUM
Cell line: B-cell
Purification: pull down
Reference: PMID 12514734

LAB could be phosphorylated upon stimulation of splenocytes via the BCR by the Syk tyrosine kinase. The authors propose that BLNK and LAB in B cells are a functionally equivalent pair to SLP-76 and LAT in T cells.

Subunits (3):
- Blnk (B cell linker): B-cell linker protein
- Lat2 (linker for activation of T cells family, member 2): Linker for activation of T-cells family member 2
- Plcg2 (phospholipase C, gamma 2): 1-phosphatidylinositol 4,5-bisphosphate phosphodiesterase gamma-2

Functions: signaling; B cell mediated immunity; B cell differentiation; plasma membrane
